MNXR160354: Delta-6 desaturase (22:6(4Z,7Z,10Z,13Z,16Z,19Z)/18:4(6Z,9Z,12Z,15Z))(PC sn-2)

Reaction: Phosphatidylcholine(22:6(4Z,7Z,10Z,13Z,16Z,19Z)/18:3(9Z,12Z,15Z)) + 2 NADH + 2 Ferricytochrome b5 + O2 = Phosphatidylcholine(22:6(4Z,7Z,10Z,13Z,16Z,19Z)/18:4(6Z,9Z,12Z,15Z)) + 2 Ferrocytochrome b5 + 2 NAD(+) + 2 H2O
Not balanced or not checked.
Compounds:
- Phosphatidylcholine(22:6(4Z,7Z,10Z,13Z,16Z,19Z)/18:3(9Z,12Z,15Z)) (MNXM1093815; biggM:pc226n3183n3)
- NADH (MNXM10; chebi:57945), C21H27N7O14P2, charge -2, SMILES NC(=O)C1=CN([C@@H]2O[C@H](COP(=O)([O-])OP(=O)([O-])OC[C@H]3O[C@@H](N4C=NC5=C4N=CN=C5N)[C@H](O)[C@@H]3O)[C@@H](O)[C@H]2O)C=CC1
- Ferricytochrome b5 (MNXM726596; biggM:ficytb5)
- O2 (MNXM735438; chebi:15379), O2, charge 0, SMILES O=O
- Phosphatidylcholine(22:6(4Z,7Z,10Z,13Z,16Z,19Z)/18:4(6Z,9Z,12Z,15Z)) (MNXM1093817; biggM:pc226n3184n3)
- Ferrocytochrome b5 (MNXM726614; biggM:focytb5)
- NAD(+) (MNXM8; chebi:57540), C21H26N7O14P2, charge -1, SMILES NC(=O)C1=CC=C[N+]([C@@H]2O[C@H](COP(=O)([O-])OP(=O)([O-])OC[C@H]3O[C@@H](N4C=NC5=C4N=CN=C5N)[C@H](O)[C@@H]3O)[C@@H](O)[C@H]2O)=C1
- H2O (WATER; mnx:WATER), H2O, charge 0, SMILES [H]O[H]

The same reaction in each source database:
- BiGG PCD6DS_DHA_STA_sn2_c (Delta-6 desaturase (22:6(4Z,7Z,10Z,13Z,16Z,19Z)/18:4(6Z,9Z,12Z,15Z))(PC sn-2)): 2 H2O H2O + 2 Nicotinamide adenine dinucleotide + 2 Ferrocytochrome b5 + Phosphatidylcholine(22:6(4Z,7Z,10Z,13Z,16Z,19Z)/18:4(6Z,9Z,12Z,15Z)) = 2 Nicotinamide adenine dinucleotide - reduced + O2 O2 + 2 Ferricytochrome b5 + Phosphatidylcholine(22:6(4Z,7Z,10Z,13Z,16Z,19Z)/18:3(9Z,12Z,15Z))
